Reaction: 2 1-(2,4,6-trihydroxy-3-methylphenyl)ethanone (MNXM1371050) = hydratedusnate (MNXM478317)
Not balanced or not checked.

The same reaction in each source database:
- ModelSEED: 2 methylphoracetophenone = 2 H+ + 2-acetyl-4-(3-acetyl-2,4,6-trihydroxy-5-methylphenyl)-3,5-dihydroxy-4-methylcyclohexa-2,5-dien-1-one

Names: RXN-9128.c

Source identifiers: ModelSEED rxn25378
MetaNetX MNXR177417
